Curated chemical-gene interactions, Comparative Toxicogenomics Database
Organism: Mus musculus

The compound results in increased expression of mRNA:
- Bglap, Col1a1, Runx2 (PMID 21741227)

Interactions in context:
- the compound inhibits the reaction [2-(2-amino-3-methoxyphenyl)-4H-1-benzopyran-4-one results in decreased expression of BGLAP mRNA] (PMID 21741227)
- the compound inhibits the reaction [2-(2-amino-3-methoxyphenyl)-4H-1-benzopyran-4-one results in decreased expression of COL1A1 mRNA] (PMID 21741227)

Effects on cell and tissue processes:
- the compound results in increased alkaline phosphatase activity, in Skull, Cell Line (PMID 21741227)
- the compound results in increased cell population proliferation, in Skull, Cell Line (PMID 21741227)

Compound: neoeriocitrin (MeSH C553460)
